Organism: Methanocella arvoryzae (strain DSM 22066 / NBRC 105507 / MRE50)

Sub-pathway: glycine from L-serine
Step 1 of 1: Serine hydroxymethyltransferase, gene glyA (UNCMA_12910), UniProt Q0W3U6, EC 2.1.2.1
  (6R)-5,10-methylene-5,6,7,8-tetrahydrofolate + glycine + H2O = (6S)-5,6,7,8-tetrahydrofolate + L-serine [RHEA:15481]
  Cofactors: pyridoxal 5'-phosphate
  Location: Cytoplasm
  Function: Catalyzes the reversible interconversion of serine and glycine with tetrahydrofolate (THF) serving as the one-carbon carrier. Also exhibits THF-independent aldolase activity toward beta-hydroxyamino acids, producing glycine and aldehydes, via a retro-aldol mechanism.
  Evidence for the pathway: by sequence model

Pathway: glycine biosynthesis (amino-acid biosynthesis) in Methanocella arvoryzae (strain DSM 22066 / NBRC 105507 / MRE50).
